Apoptosis- and splicing-associated protein complex (SAP18, RNPS1, Acinus-L)
Homo sapiens, CORUM

In vitro splicing assays suggest that the ASAP complexes function to repress splicing in vitro and that the ability of RNPS1 (and possibly Acinus-L) to activate splicing is overcome both when it is a component of ASAP and in the presence of the intact complex. In vitro assays using an apoptotic extract strongly indicate that ASAP complexes disassemble during apoptosis. The ASAP complexes exist in at least two isoforms, termed ASAP-L and ASAP-S, which are characterized by the presence of different splice variants of Acinus (ACIN1), ACIN1-L and ACIN1-S, respectively.

Synonyms: ASAP-L complex
Functions: mRNA splicing, via spliceosome; nucleus; mRNA processing; apoptotic process
Cell line: HeLa cells
Purification: affinity chromatography technology; anti bait coimmunoprecipitation
Reference: PMID 12665594

Subunits (3):
- ACIN1 (apoptotic chromatin condensation inducer 1): Apoptotic chromatin condensation inducer in the nucleus
- SAP18 (Sin3A associated protein 18): Histone deacetylase complex subunit SAP18
- RNPS1 (RNA binding protein with serine rich domain 1): RNA-binding protein with serine-rich domain 1
